Biotransformation rule bt0088: 4,6-Dioxo-2-ene carboxylate -> Oxo hydrolytic cleavage (EAWAG-BBD)

Aerobic Likelihood: Neutral
EAWAG-BBD Reaction(s):
- Fumarylacetoacetate ([O-]C(=O)CC(=O)CC(=O)\C=C\C([O-])=O) + H2O => Acetoacetate (CC(=O)CC([O-])=O) + Fumarate ([O-]C(=O)\C=C\C([O-])=O) + H+; catalysed by fumarylacetoacetase (EC 3.7.1.2); reference: Crawford RL. Can J Microbiol (1976) 22(2): 276-80.
Comments:
This rule is part of the lower hydroquinone pathway super rule.